Cwh43, cell wall biogenesis 43 C-terminal homolog (S. cerevisiae) (Rattus norvegicus)

Lipid-related gene in the LIPID MAPS Proteome Database (LMP013256). Gene ID 305307. UniProt D4A4R9.

Synonyms: RGD1310958;
Alternate names: PGAP2-interacting protein;
Map Location: 14p11
GO process: GPI anchor biosynthetic process (IEA)
Domains: Endonuclease/exonuclease/phosphatase; PGAP2-interacting protein